Candidate Homo sapiens genes, from OCR of the figure and alias matching: PTS, POLI, MT-TA

Caption: Protein complexes and their connection with metabolism. A number of central complexes are shown, giving the situation in E. coli, as well as implied and connected central metabolic pathways. In S. aureus, details of several complexes differ (E. coli-specific complexes not present in S. aureus are labeled with E (in green), S. aureus-specific complexes not present in E. coli are labeled with S in yellow, see text). For details see text. Abbreviations: Ac-Coa, acetyl-CoA; Fru-1,6, fructose-1,6-bisphosphate, Fru-6P, fructose 6-phosphate; Glu, glucose; Glu-6P, glucose 6-phosphate; Gnt-6P, 6-phospho gluconate; PEP, phosphoenolpyruvate; PPP, pentose phosphate pathway; PTS, phosphotransferase system; Pyr, pyruvate; TCA, tricarboxylic acid; TriP, triose phosphate.
Paper: Metabolic Adaptation and Protein Complexes in Prokaryotes . Beate Krüger, et al. Metabolites. 2012 Dec;2(4):940-958. PMC3901225, F2
Pathway figure: Protein complexes and their connection with metabolism
